Protein: GNA13 (G protein subunit alpha 13)
Species: Homo sapiens
Database: PhosphoSitePlus regulatory sites
Protein type: G protein; G protein, heterotrimeric; G protein, heterotrimeric alpha G(12)
UniProt: Q14344

Modified sites with a known effect (1):
- T203 phosphorylation: ILLARRPtKGIHEYD | domain G-alpha | function: molecular association, regulation | protein binding: TXA2-R iso2 (induced) | PMID 12399457
